Organism: Drosophila melanogaster

Ligands in cell-cell communication lists:
1. BthD (Selenoprotein BthD): listed by FlyPhoneDB2; other; low rank; prediction
2. CG18641: listed by FlyPhoneDB2; other; low rank; prediction
3. [this receptor] (Cadherin-87A): listed by FlyPhoneDB2; other; high rank; annotation
4. PGRP-SA (Peptidoglycan-recognition protein SA): listed by FlyPhoneDB2; other; low rank; prediction

Receptor: Cad87A
Protein name: Cadherin-87A